Cortisol <=> 11beta-Hydroxyandrost-4-ene-3,17-dione
KEGG reaction R08995

[Equation]
Cortisol <=> 11beta-Hydroxyandrost-4-ene-3,17-dione

[Substrate-product pairs]
* Cortisol / 11beta-Hydroxyandrost-4-ene-3,17-dione (RC00607)

[Pathways]
* Steroid hormone biosynthesis (map00140)

[Comment]
* incomplete reaction
